Pathway: Microbial metabolism in diverse environments (part 4 of 14)
KEGG reference pathway map01120

## Coenzyme M biosynthesis (module M00358)
(5) Sulfoacetaldehyde <=> Coenzyme M. Reaction R09153: [Protein]-S-sulfanyl-L-cysteine + Sulfoacetaldehyde + 4 Reduced ferredoxin + 4 H+ <=> [Protein]-L-cysteine + Coenzyme M + 4 Oxidized ferredoxin [EC 2.8.1.17]. Catalysed by sulfoacetaldehyde sulfurtransferase (comF, K28715).

## Non-phosphorylative Entner-Doudoroff pathway, gluconate/galactonate => glycerate (module M00309)
(1) D-Gluconic acid <=> 2-Dehydro-3-deoxy-D-gluconate. Reaction R01538: D-Gluconic acid <=> 2-Dehydro-3-deoxy-D-gluconate + H2O [EC 4.2.1.140, 4.2.1.39]. Catalysed by gluconate/galactonate dehydratase (gnaD, K05308).
(2) Reaction R08570: 2-Dehydro-3-deoxy-D-gluconate <=> D-Glyceraldehyde + Pyruvate [EC 4.1.2.51, 4.1.2.55]. Catalysed by 2-dehydro-3-deoxy-phosphogluconate/2-dehydro-3-deoxy-6-phosphogalactonate aldolase (kdpgA, K11395); 2-dehydro-3-deoxy-D-gluconate aldolase (kdgA, K18127).
(3) New starting compound: D-Galactonate <=> 2-Dehydro-3-deoxy-D-galactonate. Reaction R03033: D-Galactonate <=> 2-Dehydro-3-deoxy-D-galactonate + H2O [EC 4.2.1.140, 4.2.1.6]. Catalysed by galactonate dehydratase (dgoD, K01684); gluconate/galactonate dehydratase (gnaD, K05308).
(4) 2-Dehydro-3-deoxy-D-galactonate <=> D-Glyceraldehyde + Pyruvate. Reaction R10616: 2-Dehydro-3-deoxy-D-galactonate <=> Pyruvate + D-Glyceraldehyde [EC 4.1.2.51, 4.1.2.55]. Catalysed by 2-dehydro-3-deoxy-phosphogluconate/2-dehydro-3-deoxy-6-phosphogalactonate aldolase (kdpgA, K11395); 2-dehydro-3-deoxy-D-gluconate aldolase (kdgA, K18127).
(5) D-Glyceraldehyde <=> D-Glycerate. Reaction R10324: D-Glyceraldehyde + H2O + Acceptor <=> D-Glycerate + Reduced acceptor [EC 1.2.99.8]. Catalysed by glyceraldehyde dehydrogenase large subunit (cutA, K18020); glyceraldehyde dehydrogenase medium subunit (cutB, K18021); glyceraldehyde dehydrogenase small subunit (cutC, K18022). Alternatively: Reaction R10615: D-Glyceraldehyde + NADP+ + H2O <=> D-Glycerate + NADPH + H+ [EC 1.2.1.89]. Catalysed by D-glyceraldehyde dehydrogenase (NADP+) (gadh, K18128). Alternatively: Reaction R08571: D-Glyceraldehyde + H2O + Oxidized ferredoxin <=> D-Glycerate + H+ + Reduced ferredoxin [EC 1.2.7.5]. Catalysed by aldehyde:ferredoxin oxidoreductase (aor, K03738).

## Ectoine biosynthesis, aspartate => ectoine (module M00033)
(1) L-Aspartate <=> 4-Phospho-L-aspartate. Reaction R00480: ATP + L-Aspartate <=> ADP + 4-Phospho-L-aspartate [EC 2.7.2.4]. Catalysed by aspartate kinase (lysC, K00928); bifunctional aspartokinase / homoserine dehydrogenase 1 (thrA, K12524); bifunctional aspartokinase / homoserine dehydrogenase 2 (metL, K12525); bifunctional diaminopimelate decarboxylase / aspartate kinase (lysAC, K12526).
(2) 4-Phospho-L-aspartate <=> L-Aspartate 4-semialdehyde. Reaction R02291: L-Aspartate 4-semialdehyde + Orthophosphate + NADP+ <=> 4-Phospho-L-aspartate + NADPH + H+ [EC 1.2.1.11]. Catalysed by aspartate-semialdehyde dehydrogenase (asd, K00133).
(3) L-Aspartate 4-semialdehyde <=> L-2,4-Diaminobutanoate. Reaction R06977: L-Glutamate + L-Aspartate 4-semialdehyde <=> 2-Oxoglutarate + L-2,4-Diaminobutanoate [EC 2.6.1.76]. Catalysed by diaminobutyrate-2-oxoglutarate transaminase (ectB, dat, K00836); L-2,4-diaminobutyrate transaminase (doeD, K15785).
(4) L-2,4-Diaminobutanoate <=> N(gamma)-Acetyldiaminobutyrate. Reaction R06978: L-2,4-Diaminobutanoate + Acetyl-CoA <=> N(gamma)-Acetyldiaminobutyrate + CoA [EC 2.3.1.178]. Catalysed by L-2,4-diaminobutyric acid acetyltransferase (ectA, K06718).
(5) N(gamma)-Acetyldiaminobutyrate <=> Ectoine. Reaction R06979: N(gamma)-Acetyldiaminobutyrate <=> H2O + Ectoine [EC 4.2.1.108]. Catalysed by L-ectoine synthase (ectC, K06720).

## Homoprotocatechuate degradation, homoprotocatechuate => 2-oxohept-3-enedioate (module M00533)
(1) 3,4-Dihydroxyphenylacetate <=> 2-Hydroxy-5-carboxymethylmuconate semialdehyde. Reaction R03303: 3,4-Dihydroxyphenylacetate + Oxygen <=> 2-Hydroxy-5-carboxymethylmuconate semialdehyde [EC 1.13.11.15]. Catalysed by 3,4-dihydroxyphenylacetate 2,3-dioxygenase (hpaD, hpcB, K00455).
(2) 2-Hydroxy-5-carboxymethylmuconate semialdehyde <=> 5-Carboxymethyl-2-hydroxymuconate. Reaction R04418: 2-Hydroxy-5-carboxymethylmuconate semialdehyde + NAD+ + H2O <=> 5-Carboxymethyl-2-hydroxymuconate + NADH + H+ [EC 1.1.1.312, 1.2.1.60]. Catalysed by 5-carboxymethyl-2-hydroxymuconic-semialdehyde dehydrogenase (hpaE, hpcC, K00151); 2-hydroxy-4-carboxymuconate semialdehyde hemiacetal dehydrogenase (ligC, K10219).
(3) Reaction R04379: 5-Carboxymethyl-2-hydroxymuconate <=> 5-Carboxy-2-oxohept-3-enedioate [EC 5.3.3.10]. Catalysed by 5-carboxymethyl-2-hydroxymuconate isomerase (hpaF, hpcD, K01826).
(4) 5-Carboxy-2-oxohept-3-enedioate <=> 2-Hydroxyhepta-2,4-dienedioate. Reaction R04380: 5-Carboxy-2-oxohept-3-enedioate <=> 2-Hydroxyhepta-2,4-dienedioate + CO2 [EC 4.1.1.68]. Catalysed by 5-oxopent-3-ene-1,2,5-tricarboxylate decarboxylase / 2-hydroxyhepta-2,4-diene-1,7-dioate isomerase (hpaG, K05921).
(5) 2-Hydroxyhepta-2,4-dienedioate <=> 2-Oxohept-3-enedioate. Reaction R04134: 2-Oxohept-3-enedioate <=> 2-Hydroxyhepta-2,4-dienedioate [EC 5.3.3.-]. Catalysed by 5-oxopent-3-ene-1,2,5-tricarboxylate decarboxylase / 2-hydroxyhepta-2,4-diene-1,7-dioate isomerase (hpaG, K05921).

## Cumate degradation, p-cumate => 2-oxopent-4-enoate + 2-methylpropanoate (module M00539)
(1) p-Cumate <=> cis-2,3-Dihydroxy-2,3-dihydro-p-cumate. Reaction R05247: p-Cumate + Oxygen + NADH + H+ <=> cis-2,3-Dihydroxy-2,3-dihydro-p-cumate + NAD+ [EC 1.14.12.25]. Catalysed by p-cumate 2,3-dioxygenase subunit alpha (cmtAb, K10619); p-cumate 2,3-dioxygenase subunit beta (cmtAc, K16303); p-cumate 2,3-dioxygenase ferredoxin component (cmtAd, K16304); p-cumate 2,3-dioxygenase ferredoxin reductase component (cmtAa, K18227).
(2) cis-2,3-Dihydroxy-2,3-dihydro-p-cumate <=> 2,3-Dihydroxy-p-cumate. Reaction R05240: cis-2,3-Dihydroxy-2,3-dihydro-p-cumate + NAD+ <=> 2,3-Dihydroxy-p-cumate + NADH + H+ [EC 1.3.1.58]. Catalysed by 2,3-dihydroxy-2,3-dihydro-p-cumate dehydrogenase (cmtB, K10620).
(3) 2,3-Dihydroxy-p-cumate <=> 2-Hydroxy-3-carboxy-6-oxo-7-methylocta-2,4-dienoate. Reaction R05248: 2,3-Dihydroxy-p-cumate + Oxygen <=> 2-Hydroxy-3-carboxy-6-oxo-7-methylocta-2,4-dienoate [EC 1.13.11.-]. Catalysed by 2,3-dihydroxy-p-cumate/2,3-dihydroxybenzoate 3,4-dioxygenase (cmtC, dhbA, K10621).
(4) 2-Hydroxy-3-carboxy-6-oxo-7-methylocta-2,4-dienoate <=> 2-Hydroxy-6-oxo-7-methylocta-2,4-dienoate. Reaction R05377: 2-Hydroxy-3-carboxy-6-oxo-7-methylocta-2,4-dienoate <=> 2-Hydroxy-6-oxo-7-methylocta-2,4-dienoate + CO2 [EC 4.1.1.-]. Catalysed by HCOMODA/2-hydroxy-3-carboxy-muconic semialdehyde decarboxylase (cmtD, dhbB, K10622).
(5) 2-Hydroxy-6-oxo-7-methylocta-2,4-dienoate <=> 2-Hydroxy-2,4-pentadienoate + 2-Methylpropanoate. Reaction R05364: 2-Hydroxy-6-oxo-7-methylocta-2,4-dienoate + H2O <=> 2-Methylpropanoate + 2-Hydroxy-2,4-pentadienoate [EC 3.7.1.-]. Catalysed by HOMODA hydrolase (cmtE, K10623).

## Benzoate degradation, cyclohexanecarboxylic acid =>pimeloyl-CoA (module M00540)
(1) Cyclohexane-1-carboxylate <=> Cyclohexane-1-carbonyl-CoA. Reaction R05620: Cyclohexane-1-carboxylate + CoA + ATP <=> Cyclohexane-1-carbonyl-CoA + AMP + Diphosphate [EC 6.2.1.-]. Catalysed by cyclohexanecarboxylate-CoA ligase (aliA, K04116).
(2) Cyclohexane-1-carbonyl-CoA <=> Cyclohex-1-ene-1-carbonyl-CoA. Reaction R05619: Cyclohexane-1-carbonyl-CoA + Acceptor <=> Cyclohex-1-ene-1-carbonyl-CoA + Reduced acceptor [EC 1.3.-.-]. Catalysed by cyclohexanecarboxyl-CoA dehydrogenase (aliB, K04117).
(3) Cyclohex-1-ene-1-carbonyl-CoA <=> 2-Hydroxycyclohexane-1-carbonyl-CoA. Reaction R05600: Cyclohex-1-ene-1-carbonyl-CoA + H2O <=> 2-Hydroxycyclohexane-1-carbonyl-CoA [EC 4.2.1.-]. Catalysed by cyclohex-1-ene-1-carboxyl-CoA hydratase (badK, K07534).
(4) 2-Hydroxycyclohexane-1-carbonyl-CoA <=> 2-Oxocyclohexane-1-carbonyl-CoA. Reaction R05582: 2-Hydroxycyclohexane-1-carbonyl-CoA + NAD+ <=> 2-Oxocyclohexane-1-carbonyl-CoA + NADH + H+ [EC 1.1.1.-]. Catalysed by 2-hydroxycyclohexanecarboxyl-CoA dehydrogenase (badH, K07535).
(5) 2-Oxocyclohexane-1-carbonyl-CoA <=> Pimeloyl-CoA. Reaction R05592: 2-Oxocyclohexane-1-carbonyl-CoA + H2O <=> Pimeloyl-CoA [EC 3.1.2.-]. Catalysed by 2-ketocyclohexanecarboxyl-CoA hydrolase (badI, K07536).

## Ascorbate degradation, ascorbate => D-xylulose-5P (module M00550)
(1) Ascorbate <=> L-Ascorbate 6-phosphate. Reaction R07671: Protein N(pi)-phospho-L-histidine + Ascorbate <=> Protein histidine + L-Ascorbate 6-phosphate [EC 2.7.1.194]. Catalysed by ascorbate PTS system EIIA or EIIAB component (ulaC, sgaA, K02821); ascorbate PTS system EIIB component (ulaB, sgaB, K02822); ascorbate PTS system EIIC component (ulaA, sgaT, K03475).
(2) L-Ascorbate 6-phosphate <=> 3-Dehydro-L-gulonate 6-phosphate. Reaction R07677: L-Ascorbate 6-phosphate + H2O <=> 3-Dehydro-L-gulonate 6-phosphate [EC 3.1.1.-]. Catalysed by L-ascorbate 6-phosphate lactonase (ulaG, K03476).
(3) 3-Dehydro-L-gulonate 6-phosphate <=> L-Xylulose 5-phosphate. Reaction R07125: 3-Dehydro-L-gulonate 6-phosphate + H+ <=> L-Xylulose 5-phosphate + CO2 [EC 4.1.1.85]. Catalysed by 3-dehydro-L-gulonate-6-phosphate decarboxylase (ulaD, sgaH, K03078).
(4) L-Xylulose 5-phosphate <=> L-Ribulose 5-phosphate. Reaction R03244: L-Ribulose 5-phosphate <=> L-Xylulose 5-phosphate [EC 5.1.3.22]. Catalysed by L-ribulose-5-phosphate 3-epimerase (ulaE, sgaU, K03079).
(5) Reaction R05850: L-Ribulose 5-phosphate <=> D-Xylulose 5-phosphate [EC 5.1.3.4]. Catalysed by L-ribulose-5-phosphate 4-epimerase (araD, ulaF, K03077).

## Methanogenesis, methylamine/dimethylamine/trimethylamine => methane (module M00563)
(1) Methylamine <=> 2-(Methylthio)ethanesulfonate. Reaction R09998: Methylamine + Coenzyme M <=> Ammonia + 2-(Methylthio)ethanesulfonate [EC 2.1.1.247, 2.1.1.248]. Catalysed by [methyl-Co(III) methylamine-specific corrinoid protein]:coenzyme M methyltransferase (mtbA, K14082); methylamine---corrinoid protein Co-methyltransferase (mtmB, K16176); monomethylamine corrinoid protein (mtmC, K16177).
(2) New starting compound: Dimethylamine <=> 2-(Methylthio)ethanesulfonate. Reaction R09999: Dimethylamine + Coenzyme M <=> 2-(Methylthio)ethanesulfonate + Methylamine [EC 2.1.1.247, 2.1.1.249]. Catalysed by [methyl-Co(III) methylamine-specific corrinoid protein]:coenzyme M methyltransferase (mtbA, K14082); dimethylamine---corrinoid protein Co-methyltransferase (mtbB, K16178); dimethylamine corrinoid protein (mtbC, K16179).
(3) New starting compound: Trimethylamine <=> 2-(Methylthio)ethanesulfonate. Reaction R09124: Trimethylamine + Coenzyme M <=> 2-(Methylthio)ethanesulfonate + Dimethylamine [EC 2.1.1.247, 2.1.1.250]. Catalysed by [methyl-Co(III) methylamine-specific corrinoid protein]:coenzyme M methyltransferase (mtbA, K14082); trimethylamine---corrinoid protein Co-methyltransferase (mttB, K14083); trimethylamine corrinoid protein (mttC, K14084).
(4) 2-(Methylthio)ethanesulfonate + Coenzyme B <=> Methane + Coenzyme M 7-mercaptoheptanoylthreonine-phosphate heterodisulfide. Reaction R04541 (mcrA, mcrB, mcrG), as in step 7 of module M00567.
(5) Coenzyme M 7-mercaptoheptanoylthreonine-phosphate heterodisulfide <=> Coenzyme B. Reaction R11931 (hdrA2, hdrB2, hdrC2, hdrA1, hdrB1, hdrC1), as in step 8 of module M00567. Alternatively: Reaction R04540 (hdrD, hdrE), as in step 8 of module M00567. Alternatively: Reaction R11928 (hdrA2, hdrB2, hdrC2), as in step 8 of module M00567. Alternatively: Reaction R11943 (hdrA2, hdrB2, hdrC2, mvhA, mvhD, mvhG), as in step 8 of module M00567. Alternatively: Reaction R11944 (fdhB, hdrA2, hdrB2, hdrC2, mvhD, fdhA), as in step 8 of module M00567.

## Galacturonate degradation, bacteria, galacturonate => pyruvate + glyceraldehyde-3P (module M00631)
(1) Reaction R01983: D-Galacturonate <=> D-Tagaturonate [EC 5.3.1.12]. Catalysed by glucuronate isomerase (uxaC, K01812).
(2) D-Tagaturonate <=> D-Altronate. Reaction R02555: D-Altronate + NAD+ <=> D-Tagaturonate + NADH + H+ [EC 1.1.1.58]. Catalysed by tagaturonate reductase (uxaB, K00041).
(3) D-Altronate <=> 2-Dehydro-3-deoxy-D-gluconate. Reaction R01540: D-Altronate <=> 2-Dehydro-3-deoxy-D-gluconate + H2O [EC 4.2.1.7]. Catalysed by altronate hydrolase (uxaA, K01685); altronate dehydratase small subunit (uxaA1, K16849); altronate dehydratase large subunit (uxaA2, K16850).
(4) 2-Dehydro-3-deoxy-D-gluconate <=> 2-Dehydro-3-deoxy-6-phospho-D-gluconate. Reaction R01541: ATP + 2-Dehydro-3-deoxy-D-gluconate <=> ADP + 2-Dehydro-3-deoxy-6-phospho-D-gluconate [EC 2.7.1.178, 2.7.1.45]. Catalysed by 2-dehydro-3-deoxygluconokinase (kdgK, K00874); 2-dehydro-3-deoxyglucono/galactono-kinase (sskdgK, K18126); 2-dehydro-3-deoxyglucono/galactono-kinase (kdgK1_2, K28886).
(5) 2-Dehydro-3-deoxy-6-phospho-D-gluconate <=> Pyruvate + D-Glyceraldehyde 3-phosphate. Reaction R05605: 2-Dehydro-3-deoxy-6-phospho-D-gluconate <=> D-Glyceraldehyde 3-phosphate + Pyruvate [EC 4.1.2.14, 4.1.2.55]. Catalysed by 2-dehydro-3-deoxyphosphogluconate aldolase / (4S)-4-hydroxy-2-oxoglutarate aldolase (eda, K01625); 2-dehydro-3-deoxy-phosphogluconate/2-dehydro-3-deoxy-6-phosphogalactonate aldolase (kdpgA, K11395); 2-dehydro-3-deoxy-phosphogluconate aldolase (dgaF, K17463); 2-dehydro-3-deoxy-phosphogluconate/2-dehydro-3-deoxy-6-phosphogalactonate aldolase (kdgA, K28887).

## Caffeine degradation, caffeine => xanthine (module M00915)
(1) Caffeine <=> 1,7-Dimethylxanthine. Reaction R07954: Caffeine + NADH + H+ + Oxygen <=> 1,7-Dimethylxanthine + NAD+ + Formaldehyde + H2O [EC 1.14.13.179]. Catalysed by methylxanthine N3-demethylase (ndmB, K21723). Alternatively: Reaction R07939: Caffeine + NADPH + Oxygen + H+ <=> 1,7-Dimethylxanthine + NADP+ + Formaldehyde + H2O [EC 1.14.13.179, 1.14.14.1]. Catalysed by methylxanthine N3-demethylase (ndmB, K21723).
(2) 1,7-Dimethylxanthine <=> 7-Methylxanthine. Reaction R07957: 1,7-Dimethylxanthine + NADH + H+ + Oxygen <=> 7-Methylxanthine + NAD+ + Formaldehyde + H2O [EC 1.14.13.178]. Catalysed by methylxanthine N1-demethylase (ndmA, K21722). Alternatively: Reaction R07958: 1,7-Dimethylxanthine + NADPH + H+ + Oxygen <=> 7-Methylxanthine + NADP+ + Formaldehyde + H2O [EC 1.14.13.178]. Catalysed by methylxanthine N1-demethylase (ndmA, K21722).
(3) From the substrate of step 1: Caffeine <=> Theobromine. Reaction R07955: Caffeine + NADH + H+ + Oxygen <=> Theobromine + NAD+ + Formaldehyde + H2O [EC 1.14.13.178]. Catalysed by methylxanthine N1-demethylase (ndmA, K21722). Alternatively: Reaction R07956: Caffeine + NADPH + H+ + Oxygen <=> Theobromine + NADP+ + Formaldehyde + H2O [EC 1.14.13.178]. Catalysed by methylxanthine N1-demethylase (ndmA, K21722).
(4) Theobromine <=> 7-Methylxanthine. Reaction R07961: Theobromine + NADH + H+ + Oxygen <=> 7-Methylxanthine + NAD+ + Formaldehyde + H2O [EC 1.14.13.179]. Catalysed by methylxanthine N3-demethylase (ndmB, K21723). Alternatively: Reaction R07962: Theobromine + NADPH + H+ + Oxygen <=> 7-Methylxanthine + NADP+ + Formaldehyde + H2O [EC 1.14.13.179]. Catalysed by methylxanthine N3-demethylase (ndmB, K21723).
(5) 7-Methylxanthine <=> Xanthine. Reaction R07965: 7-Methylxanthine + NADH + H+ + Oxygen <=> Xanthine + NAD+ + Formaldehyde + H2O [EC 1.14.13.128]. Catalysed by 7-methylxanthine demethylase (ndmC, K21724). Alternatively: Reaction R07966: 7-Methylxanthine + NADPH + H+ + Oxygen <=> Xanthine + NADP+ + Formaldehyde + H2O [EC 1.14.13.128]. Catalysed by 7-methylxanthine demethylase (ndmC, K21724).

## Dimethylsulfoniopropionate (DMSP) degradation, cleavage pathway, DMSP => acrylate => acetyl-CoA (module M00992)
(1) Reaction R02574: S,S-Dimethyl-beta-propiothetin <=> Dimethyl sulfide + Acrylic acid [EC 4.4.1.3]. Catalysed by dimethylpropiothetin dethiomethylase (dddL, K16953); dimethylpropiothetin dethiomethylase (dddP, K28067); dimethylpropiothetin dethiomethylase (dddW, K28068); dimethylpropiothetin dethiomethylase (dddY, K28069).
(2) Reaction R13454: Acrylic acid <=> Propenoyl-CoA. Catalysed by CoA transferase (acuN, K28070).
(3) Reaction R13455: Propenoyl-CoA <=> 3-Hydroxypropanoate. Catalysed by CoA hydratase (acuK, K28071).
(4) Reaction R13457: 3-Hydroxypropanoate <=> 3-Oxopropanoate. Catalysed by 3-hydroxypropionate dehydrogenase (dddA, K28060); 3-hydroxypropionate dehydrogenase (dddB, K28061).
(5) 3-Oxopropanoate <=> Acetyl-CoA. Reaction R00705: 3-Oxopropanoate + CoA + NAD+ <=> Acetyl-CoA + CO2 + NADH + H+ [EC 1.2.1.18, 1.2.1.27]. Catalysed by malonate-semialdehyde dehydrogenase (acetylating) / methylmalonate-semialdehyde dehydrogenase (mmsA, iolA, K00140). Alternatively: Reaction R00706: 3-Oxopropanoate + CoA + NADP+ <=> Acetyl-CoA + CO2 + NADPH + H+ [EC 1.2.1.18]. Catalysed by malonate-semialdehyde dehydrogenase (acetylating) / methylmalonate-semialdehyde dehydrogenase (mmsA, iolA, K00140).

## Formaldehyde assimilation, xylulose monophosphate pathway (module M00344)
(1) Formaldehyde <=> Glycerone. Reaction R01440: D-Xylulose 5-phosphate + Formaldehyde <=> D-Glyceraldehyde 3-phosphate + Glycerone [EC 2.2.1.3]. Catalysed by dihydroxyacetone synthase (DAS, K17100).
(2) Glycerone <=> Glycerone phosphate. Reaction R01011: ATP + Glycerone <=> ADP + Glycerone phosphate [EC 2.7.1.29]. Catalysed by triose/dihydroxyacetone kinase / FAD-AMP lyase (cyclizing) (DAK, TKFC, K00863).
(3) Glycerone phosphate <=> D-Fructose 1,6-bisphosphate. Reaction R01068 (fbp, ALDO, FBA, fbaB, fructose-bisphosphate aldolase / 6-deoxy-5-ketofructose 1-phosphate synthase, fructose-bisphosphate aldolase / 2-amino-3,7-dideoxy-D-threo-hept-6-ulosonate synthase), as in step 5 of module M00165.
(4) D-Fructose 1,6-bisphosphate <=> D-Fructose 6-phosphate. Reaction R00762 (fbp-SEBP, fbp, glpX, FBP, fbp3, glpX-SEBP, gpm2), as in step 6 of module M00165.

## Formaldehyde assimilation, ribulose monophosphate pathway (module M00345)
(1) Reaction R05338: D-Ribulose 5-phosphate + Formaldehyde <=> D-arabino-Hex-3-ulose 6-phosphate [EC 4.1.2.43]. Catalysed by 3-hexulose-6-phosphate synthase (hxlA, K08093); bifunctional enzyme Fae/Hps (fae-hps, K13812); 3-hexulose-6-phosphate synthase / 6-phospho-3-hexuloisomerase (hps-phi, K13831).
(2) Reaction R05339: D-arabino-Hex-3-ulose 6-phosphate <=> D-Fructose 6-phosphate [EC 5.3.1.27]. Catalysed by 6-phospho-3-hexuloisomerase (hxlB, K08094); 3-hexulose-6-phosphate synthase / 6-phospho-3-hexuloisomerase (hps-phi, K13831).
(3) D-Fructose 6-phosphate <=> D-Fructose 1,6-bisphosphate. Reaction R00756: ATP + D-Fructose 6-phosphate <=> ADP + D-Fructose 1,6-bisphosphate [EC 2.7.1.11]. Catalysed by 6-phosphofructokinase 1 (pfkA, PFK, K00850); 6-phosphofructokinase 2 (pfkB, K16370); ATP-dependent phosphofructokinase / diphosphate-dependent phosphofructokinase (pfk, pfp, K21071); 6-phosphofructokinase (PFK9, K24182).
(4) D-Fructose 1,6-bisphosphate <=> D-Glyceraldehyde 3-phosphate. Reaction R01068 (fbp, ALDO, FBA, fbaB, fructose-bisphosphate aldolase / 6-deoxy-5-ketofructose 1-phosphate synthase, fructose-bisphosphate aldolase / 2-amino-3,7-dideoxy-D-threo-hept-6-ulosonate synthase), as in step 5 of module M00165.

## Entner-Doudoroff pathway, glucose-6P => glyceraldehyde-3P + pyruvate (module M00008)
(1) beta-D-Glucose 6-phosphate <=> D-Glucono-1,5-lactone 6-phosphate. Reaction R02736 (G6PD), as in step 1 of module M00004.
(2) D-Glucono-1,5-lactone 6-phosphate <=> 6-Phospho-D-gluconate. Reaction R02035 (PGLS, pgl), as in step 2 of module M00004.
(3) 6-Phospho-D-gluconate <=> 2-Dehydro-3-deoxy-6-phospho-D-gluconate. Reaction R02036: 6-Phospho-D-gluconate <=> 2-Dehydro-3-deoxy-6-phospho-D-gluconate + H2O [EC 4.2.1.12]. Catalysed by phosphogluconate dehydratase (edd, K01690).
(4) 2-Dehydro-3-deoxy-6-phospho-D-gluconate <=> D-Glyceraldehyde 3-phosphate + Pyruvate. Reaction R05605 (eda, kdpgA, dgaF, kdgA), as in step 5 of module M00631.

## C4-dicarboxylic acid cycle, phosphoenolpyruvate carboxykinase type (module M00170)
(1) Phosphoenolpyruvate <=> Oxaloacetate. Reaction R00345 (ppc), as in step 3 of module M00173.
(2) Oxaloacetate <=> L-Aspartate. Reaction R00355 (GOT1, GOT2), as in step 2 of module M00171.
(3) L-Aspartate <=> Oxaloacetate. Reaction R00355 (GOT1, GOT2), as in step 2 of module M00171.
(4) Oxaloacetate <=> Phosphoenolpyruvate. Reaction R00341: ATP + Oxaloacetate <=> ADP + Phosphoenolpyruvate + CO2 [EC 4.1.1.49]. Catalysed by phosphoenolpyruvate carboxykinase (ATP) (pckA, K01610).

## C4-dicarboxylic acid cycle, NADP - malic enzyme type (module M00172)
(1) Phosphoenolpyruvate <=> Oxaloacetate. Reaction R00345 (ppc), as in step 3 of module M00173.
(2) Oxaloacetate <=> (S)-Malate. Reaction R00343: (S)-Malate + NADP+ <=> Oxaloacetate + NADPH + H+ [EC 1.1.1.299, 1.1.1.82]. Catalysed by malate dehydrogenase (NADP+) (K00051).
(3) (S)-Malate <=> Pyruvate + CO2. Reaction R00216: (S)-Malate + NADP+ <=> Pyruvate + CO2 + NADPH + H+ [EC 1.1.1.40]. Catalysed by malate dehydrogenase (oxaloacetate-decarboxylating)(NADP+) (maeB, K00029).
(4) Pyruvate <=> Phosphoenolpyruvate. Reaction R00206 (ppdK), as in step 2 of module M00173.

## Assimilatory sulfate reduction, sulfate => H2S (module M00176)
(1) Sulfate <=> Adenylyl sulfate. Reaction R00529: ATP + Sulfate <=> Diphosphate + Adenylyl sulfate [EC 2.7.7.4]. Catalysed by bifunctional enzyme CysN/CysC (cysNC, K00955); sulfate adenylyltransferase subunit 1 (cysN, K00956); sulfate adenylyltransferase subunit 2 (cysD, K00957); sulfate adenylyltransferase (sat, met3, K00958); 3'-phosphoadenosine 5'-phosphosulfate synthase (PAPSS, K13811).
(2) Adenylyl sulfate <=> 3'-Phosphoadenylyl sulfate. Reaction R00509: ATP + Adenylyl sulfate <=> ADP + 3'-Phosphoadenylyl sulfate [EC 2.7.1.25]. Catalysed by adenylylsulfate kinase (cysC, K00860); bifunctional enzyme CysN/CysC (cysNC, K00955); 3'-phosphoadenosine 5'-phosphosulfate synthase (PAPSS, K13811).
(3) 3'-Phosphoadenylyl sulfate <=> Sulfite. Reaction R02021: Thioredoxin + 3'-Phosphoadenylyl sulfate <=> Thioredoxin disulfide + Sulfite + Adenosine 3',5'-bisphosphate [EC 1.8.4.8]. Catalysed by phosphoadenosine phosphosulfate reductase (cysH, K00390).
(4) Sulfite <=> Hydrogen sulfide. Reaction R00858: Hydrogen sulfide + 3 NADP+ + 3 H2O <=> Sulfite + 3 NADPH + 3 H+ [EC 1.8.1.2]. Catalysed by sulfite reductase (NADPH) flavoprotein alpha-component (cysJ, K00380); sulfite reductase (NADPH) hemoprotein beta-component (cysI, K00381); anaerobic sulfite reductase subunit C (asrC, K00385); anaerobic sulfite reductase subunit A (asrA, K16950); anaerobic sulfite reductase subunit B (asrB, K16951). Alternatively: Reaction R00859: Hydrogen sulfide + 6 Oxidized ferredoxin + 3 H2O <=> Sulfite + 6 Reduced ferredoxin + 6 H+ [EC 1.8.7.1]. Catalysed by sulfite reductase (ferredoxin) (sir, K00392).

## Benzoyl-CoA degradation, benzoyl-CoA => 3-hydroxypimeloyl-CoA (module M00541)
(1) Benzoyl-CoA <=> Cyclohexa-1,5-diene-1-carbonyl-CoA. Reaction R02451: Benzoyl-CoA + Reduced ferredoxin + 2 ATP + 2 H2O <=> Cyclohexa-1,5-diene-1-carbonyl-CoA + Oxidized ferredoxin + 2 Orthophosphate + 2 ADP [EC 1.3.7.8]. Catalysed by benzoyl-CoA reductase subunit C (bcrC, badD, K04112); benzoyl-CoA reductase subunit B (bcrB, badE, K04113); benzoyl-CoA reductase subunit A (bcrA, badF, K04114); benzoyl-CoA reductase subunit D (bcrD, badG, K04115). Alternatively: Reaction R10961: Benzoyl-CoA + Reduced acceptor <=> Cyclohexa-1,5-diene-1-carbonyl-CoA + Acceptor [EC 1.3.-.-]. Catalysed by benzoyl-CoA reductase subunit BamB (bamB, K19515); benzoyl-CoA reductase subunit BamC (bamC, K19516).
(2) Cyclohexa-1,5-diene-1-carbonyl-CoA <=> 6-Hydroxycyclohex-1-ene-1-carbonyl-CoA. Reaction R05597: Cyclohexa-1,5-diene-1-carbonyl-CoA + H2O <=> 6-Hydroxycyclohex-1-ene-1-carbonyl-CoA [EC 4.2.1.100]. Catalysed by cyclohexa-1,5-dienecarbonyl-CoA hydratase (dch, K07537).
(3) 6-Hydroxycyclohex-1-ene-1-carbonyl-CoA <=> 6-Oxocyclohex-1-ene-1-carbonyl-CoA. Reaction R05581: 6-Hydroxycyclohex-1-ene-1-carbonyl-CoA + NAD+ <=> 6-Oxocyclohex-1-ene-1-carbonyl-CoA + NADH + H+ [EC 1.1.1.368]. Catalysed by 6-hydroxycyclohex-1-ene-1-carbonyl-CoA dehydrogenase (had, K07538).
(4) 6-Oxocyclohex-1-ene-1-carbonyl-CoA <=> 3-Hydroxypimeloyl-CoA. Reaction R05594: 6-Oxocyclohex-1-ene-1-carbonyl-CoA + 2 H2O <=> 3-Hydroxypimeloyl-CoA [EC 3.7.1.21]. Catalysed by 6-oxocyclohex-1-ene-carbonyl-CoA hydrolase (oah, K07539).

## Benzene/toluene degradation, benzene => catechol / toluene => 3-methylcatechol (module M00547)
(1) Benzene <=> cis-1,2-Dihydrobenzene-1,2-diol. Reaction R03543: Benzene + Oxygen + NADH + H+ <=> cis-1,2-Dihydrobenzene-1,2-diol + NAD+ [EC 1.14.12.3]. Catalysed by benzene/toluene/chlorobenzene dioxygenase subunit alpha (todC1, bedC1, K03268); benzene/toluene/chlorobenzene dioxygenase subunit beta (todC2, bedC2, K16268); benzene/toluene/chlorobenzene dioxygenase ferredoxin component (todB, tcbAc, K18089); benzene/toluene/chlorobenzene dioxygenase ferredoxin reductase component (todA, tcbAd, K18090).
(2) cis-1,2-Dihydrobenzene-1,2-diol <=> Catechol. Reaction R00812: cis-1,2-Dihydrobenzene-1,2-diol + NAD+ <=> Catechol + NADH + H+ [EC 1.3.1.19]. Catalysed by cis-1,2-dihydrobenzene-1,2-diol/chlorobenzene dihydrodiol dehydrogenase (todD, tcbB, K16269).
(3) New starting compound: Toluene <=> Toluene-cis-dihydrodiol. Reaction R03559: Toluene + Oxygen + NADH + H+ <=> Toluene-cis-dihydrodiol + NAD+ [EC 1.14.12.11]. Catalysed by benzene/toluene/chlorobenzene dioxygenase subunit alpha (todC1, bedC1, K03268); benzene/toluene/chlorobenzene dioxygenase subunit beta (todC2, bedC2, K16268); benzene/toluene/chlorobenzene dioxygenase ferredoxin component (todB, tcbAc, K18089); benzene/toluene/chlorobenzene dioxygenase ferredoxin reductase component (todA, tcbAd, K18090).
(4) Toluene-cis-dihydrodiol <=> 2,3-Dihydroxytoluene. Reaction R04088: Toluene-cis-dihydrodiol + NAD+ <=> 2,3-Dihydroxytoluene + NADH + H+ [EC 1.3.1.19]. Catalysed by cis-1,2-dihydrobenzene-1,2-diol/chlorobenzene dihydrodiol dehydrogenase (todD, tcbB, K16269).

## Catechol ortho-cleavage, catechol => 3-oxoadipate (module M00568)
(1) Catechol <=> cis,cis-Muconate. Reaction R00817: Catechol + Oxygen <=> cis,cis-Muconate [EC 1.13.11.1]. Catalysed by catechol 1,2-dioxygenase (catA, K03381).
(2) Reaction R06989: cis,cis-Muconate <=> (S)-5-Oxo-2,5-dihydrofuran-2-acetate [EC 5.5.1.1]. Catalysed by muconate cycloisomerase (catB, K01856).
(3) Reaction R06990: (S)-5-Oxo-2,5-dihydrofuran-2-acetate <=> 2-Oxo-2,3-dihydrofuran-5-acetate [EC 5.3.3.4]. Catalysed by muconolactone D-isomerase (catC, K03464).
(4) 2-Oxo-2,3-dihydrofuran-5-acetate <=> 3-Oxoadipate. Reaction R02991: 2-Oxo-2,3-dihydrofuran-5-acetate + H2O <=> 3-Oxoadipate [EC 3.1.1.24]. Catalysed by 3-oxoadipate enol-lactonase (pcaD, K01055); 3-oxoadipate enol-lactonase / 4-carboxymuconolactone decarboxylase (pcaL, K14727).

## Dissimilatory sulfate reduction, sulfate => H2S (module M00596)
(1) Sulfate <=> Adenylyl sulfate. Reaction R00529 (cysNC, cysN, cysD, sat, PAPSS), as in step 1 of module M00176.
(2) Adenylyl sulfate <=> Sulfite. Reaction R08553: AMP + Sulfite + FAD <=> Adenylyl sulfate + FADH2 [EC 1.8.99.2]. Catalysed by adenylylsulfate reductase, subunit A (aprA, K00394); adenylylsulfate reductase, subunit B (aprB, K00395).
(3) Sulfite <=> Protein-trisulfide. Reaction R00861: Protein-trisulfide + NAD+ + 3 H2O <=> Protein dithiol + Sulfite + NADH + H+ [EC 1.8.1.22]. Catalysed by dissimilatory sulfite reductase alpha subunit (dsrA, K11180); dissimilatory sulfite reductase beta subunit (dsrB, K11181); dissimilatory sulfite reductase flavoprotein subunit (dsrL, K27196).
(4) Protein-trisulfide <=> Hydrogen sulfide. Reaction R13227: Hydrogen sulfide + Protein dithiol + 2 p-Benzoquinone <=> Protein-trisulfide + 2 Hydroquinone [EC 1.8.5.10]. Catalysed by [DsrC]-trisulfide reductase subunit M (dsrM, K27187); [DsrC]-trisulfide reductase subunit K (dsrK, K27188); [DsrC]-trisulfide reductase subunit J (dsrJ, K27189); [DsrC]-trisulfide reductase subunit O (dsrO, K27190); [DsrC]-trisulfide reductase subunit P (dsrP, K27191).

## Coenzyme F430 biosynthesis, sirohydrochlorin => coenzyme F430 (module M00836)
(1) Sirohydrochlorin <=> Nickel-sirohydrochlorin. Reaction R11626: Sirohydrochlorin + Nickel(2+) <=> Nickel-sirohydrochlorin + 2 H+ [EC 4.99.1.11]. Catalysed by sirohydrochlorin cobalto/nickelchelatase (cfbA, K22011).
(2) Nickel-sirohydrochlorin <=> Nickel-sirohydrochlorin a,c-diamide. Reaction R11627: Nickel-sirohydrochlorin + 2 ATP + 2 L-Glutamine + 2 H2O <=> Nickel-sirohydrochlorin a,c-diamide + 2 ADP + 2 L-Glutamate + 2 Orthophosphate [EC 6.3.5.12]. Catalysed by Ni-sirohydrochlorin a,c-diamide synthase (cfbB, K22012).
(3) Nickel-sirohydrochlorin a,c-diamide <=> 15,17(3)-Seco-F430-17(3)-acid. Reaction R11628: ATP + Nickel-sirohydrochlorin a,c-diamide + 3 Reduced acceptor + H2O <=> ADP + Orthophosphate + 15,17(3)-Seco-F430-17(3)-acid + 3 Acceptor [EC 6.3.3.7]. Catalysed by Ni-sirohydrochlorin a,c-diamide reductive cyclase subunit CfbC (cfbC, K21610); Ni-sirohydrochlorin a,c-diamide reductive cyclase subunit CfbD (cfbD, K21611).
(4) 15,17(3)-Seco-F430-17(3)-acid <=> Coenzyme F430. Reaction R11629: 15,17(3)-Seco-F430-17(3)-acid + ATP <=> Coenzyme F430 + ADP + Orthophosphate [EC 6.4.1.9]. Catalysed by coenzyme F430 synthetase (cfbE, K21612).

## Ectoine degradation, ectoine => aspartate (module M00919)
(1) Ectoine <=> N(alpha)-Acetyl-L-2,4-diaminobutyrate. Reaction R09800: Ectoine + H2O <=> N(alpha)-Acetyl-L-2,4-diaminobutyrate [EC 3.5.4.44]. Catalysed by ectoine hydrolase (doeA, K15783).
(2) N(alpha)-Acetyl-L-2,4-diaminobutyrate <=> L-2,4-Diaminobutanoate. Reaction R09801: N(alpha)-Acetyl-L-2,4-diaminobutyrate + H2O <=> L-2,4-Diaminobutanoate + Acetate [EC 3.5.1.125]. Catalysed by N2-acetyl-L-2,4-diaminobutanoate deacetylase (doeB, K15784).
(3) L-2,4-Diaminobutanoate <=> L-Aspartate 4-semialdehyde. Reaction R06977 (ectB, doeD), as in step 3 of module M00033.
(4) L-Aspartate 4-semialdehyde <=> L-Aspartate. Reaction R09805: L-Aspartate 4-semialdehyde + NAD+ + H2O <=> L-Aspartate + NADH + H+ [EC 1.2.1.-]. Catalysed by aspartate-semialdehyde dehydrogenase (doeC, K15786).

## Dimethylsulfoniopropionate (DMSP) degradation, demethylation pathway, DMSP => methanethiol (module M00990)
(1) S,S-Dimethyl-beta-propiothetin <=> 3-(Methylthio)propanoate. Reaction R10333: S,S-Dimethyl-beta-propiothetin + Tetrahydrofolate <=> 3-(Methylthio)propanoate + 5-Methyltetrahydrofolate [EC 2.1.1.269]. Catalysed by dimethylsulfoniopropionate demethylase (dmdA, K17486).
(2) 3-(Methylthio)propanoate <=> 3-(Methylthio)propanoyl-CoA. Reaction R10820: ATP + 3-(Methylthio)propanoate + CoA <=> AMP + Diphosphate + 3-(Methylthio)propanoyl-CoA [EC 6.2.1.44]. Catalysed by 3-(methylthio)propionyl---CoA ligase (dmdB, K20034).
(3) 3-(Methylthio)propanoyl-CoA <=> 3-(Methylthio)acryloyl-CoA. Reaction R11130: 3-(Methylthio)propanoyl-CoA + Acceptor <=> 3-(Methylthio)acryloyl-CoA + Reduced acceptor [EC 1.3.99.41]. Catalysed by 3-(methylsulfanyl)propanoyl-CoA dehydrogenase (dmdC, K20035).
